Complex: PCGF2-RING1B complex
Species: Homo sapiens
Database: CORUM
Synonyms: PCGF2-RNF2 complex
Functions: protein ubiquitination
Purification: coimmunoprecipitation; chromatography technology
Reference: PMID 26151332

Subunits (2):
- PCGF2 (polycomb group ring finger 2): Polycomb group RING finger protein 2
- RNF2 (ring finger protein 2): E3 ubiquitin-protein ligase RING2
